Candidate Homo sapiens genes, from OCR of the figure and alias matching: RAB23, GLI1, SOX9
Candidate Mus musculus genes, from OCR of the figure and alias matching: Rab23, Gli1, Sox9

Caption: Schematic of Rab23 functions in chondrogenic cells. Chondrogenic cells can be induced to undergo differentiation either through insulin or hedgehog pathway. Overexpression of Rab23 is able to disrupt insulin signaling and thus blocks up-regulation of Sox9. On the other hand, expression of Gli1 is dependent on Rab23 in these cells. Gli1 in turn controls expression of Sox9. Knockdown of Rab23 leads to down-regulation of Gli1, resulting in a decrease in Sox9 and a failure of chondrogenic differentiation.
Paper: Rab23 Regulates Differentiation of ATDC5 Chondroprogenitor Cells. Liu Yang, et al. J Biol Chem. 2008 Apr 18;283(16):10649-10657. PMC4178318, F10
Pathway figure: Schematic of Rab23 functions in chondrogenic cells
